# Slc2a7
Organism: Mus musculus
Protein name: Solute carrier family 2, facilitated glucose transporter member 7

Ligands in cell-cell communication lists:
D-Fructose: listed by MEBOCOST; metabolite transporter
D-Glucose: listed by MEBOCOST; metabolite transporter